Methiothepin
Homo sapiens, Comparative Toxicogenomics Database, MeSH D008719

Methiothepin results in decreased activity of protein:
- KCNH2 (PMID 28551711)

Interactions in context:
- Methiothepin binds to and results in decreased activity of HTR1A protein (PMID 15482641)
- Methiothepin binds to and results in decreased activity of HTR7 protein (PMID 18996971, 19509219)
- [Methiothepin binds to and results in decreased activity of HTR7 protein] inhibits the reaction [Colforsin results in increased abundance of Cyclic AMP] (PMID 19509219)
- [Methiothepin binds to and results in decreased activity of HTR7 protein] which results in decreased abundance of Cyclic AMP (PMID 14578406)

Effects on cell and tissue processes:
- Methiothepin inhibits the reaction [Serotonin results in increased cell population proliferation], in Lung, Cell Line, Tumor (PMID 8221698)
